Proposed mechanism for Pio’s PPARGamma-independent effects in the Beta-cell
Pioglitazone Acutely Reduces Insulin Secretion and Causes Metabolic Deceleration of the Pancreatic β-Cell at Submaximal Glucose Concentrations. Julien Lamontagne, et al. Endocrinology. 2009 Aug;150(8):3465-3474. PMC2717855, Figure 6

Proposed mechanism for Pio’s PPARγ-independent effects in the β-cell. Pio reduces the Δψm, possibly via complex I inhibition in the electron transport chain (ETC), thereby reducing the rate of ATP synthesis. Consequent increase in AMP to ATP ratio may be the cause of the AMPK activation and increased ADP to ATP ratio restrains the closure of ATP-sensitive potassium channels (KATP) and therefore the triggering Ca2+pathway for GIIS. Reduced glucose oxidation could be the result of ETC inhibition coupled to reduced Krebs cycle activity or a consequence of AMPK activation [via inhibition of glucokinase translocation to plasma membrane ()] or due to the inhibition of PDH by Pio (). Inhibition of glucose oxidation is associated with reduced pyruvate cycling and mitochondrial metabolism that generate mitochondria (Mito.)-derived signals such as oxidation of nicotinamide adenine dinucleotide phosphate (reduced form; NADPH) and reactive oxygen species (ROS), instrumental in the amplification pathways for GIIS (). AMPK activation and possibly reduced ATP to ADP and ATP to AMP ratios inhibit FFA esterification, and AMPK activation inhibits lipolysis (,). FFA incorporation into GL and their subsequent lipolysis are parts of the GL/FFA cycle that generates lipid signaling molecules such as free fatty acids (FA), long chain fatty acyl-CoA (LC-CoA), phosphatidic acid (PA), and DAG involved in the amplification pathways for GIIS (). At high glucose the substrate push counteracts the mild metabolic inhibition of Pio. It is likely that metformin (Metf) and berberine (BBR) affect the β-cell via the same processes stemming from reduced mitochondrial function. Ctl, control.
